Organism: Mus musculus
Source: CORUM 5.0

Subunits:
- Nono
- Pspc1
- Sfpq

Complex: Nono-Pspc1-Sfpq complex